Organism: Homo sapiens
Source: UniProt tissue, tissue

Members (11):
1. BPIFA1, CHORDC1, DENND2D, IGF2BP1, MCM8, MFN1, MUC4, PSMD10, SDCBP, STYK1, TOPORS

Category: Lung cancers